S-adenosylmethioninamine biosynthesis in Pectobacterium atrosepticum (strain SCRI 1043 / ATCC BAA-672) (Erwinia carotovora subsp. atroseptica)

Class: Amine and polyamine biosynthesis

Sub-pathway: S-adenosylmethioninamine from S-adenosyl-L-methionine
Step 1 of 1: S-adenosylmethionine decarboxylase proenzyme, gene speD (ECA3334), UniProt Q6D1W3, EC 4.1.1.50
  S-adenosyl-L-methionine + H(+) = S-adenosyl 3-(methylsulfanyl)propylamine + CO2 [RHEA:15981]
  Cofactors: pyruvate
  Function: Catalyzes the decarboxylation of S-adenosylmethionine to S-adenosylmethioninamine (dcAdoMet), the propylamine donor required for the synthesis of the polyamines spermine and spermidine from the diamine putrescine.
  Evidence for the pathway: by sequence model
